Fatty acid biosynthesis in Yarrowia lipolytica (strain CLIB 122 / E 150) (Yeast) (Candida lipolytica)

Class: Lipid metabolism

Member: Very-long-chain 3-oxoacyl-CoA reductase, gene YALI0A06787g, UniProt Q6CHP1, EC 1.1.1.330
  a very-long-chain (3R)-3-hydroxyacyl-CoA + NADP(+) = a very-long-chain 3-oxoacyl-CoA + NADPH + H(+) [RHEA:48680]
  Location: Endoplasmic reticulum membrane; Single-pass membrane protein
  Function: Component of the microsomal membrane bound fatty acid elongation system, which produces the 26-carbon very long-chain fatty acids (VLCFA) from palmitate. Catalyzes the reduction of the 3-ketoacyl-CoA intermediate that is formed in each cycle of fatty acid elongation. VLCFAs serve as precursors for ceramide and sphingolipids.
  Evidence for the pathway: by similarity
